One subsystem of iSF_1195, a genome-scale metabolic model of Shigella flexneri 2a str. 301: 1 reaction and 4 genes.

- H+ [periplasm] + Salmochelin-S4-Fe-III [extracellular space] -> H+ [cytosol] + Salmochelin-S4-Fe-III [periplasm]. Salmochelin S4 Fe III transport via ton system extracellular, encoded by fepA and (tonB and exbD and exbB). MetaNetX MNXR104258.

Genes: fepA, tonB, exbD, exbB

Subsystem: Transport Outer Membrane